Ortholog: Autographiviridae DNA polymerase
KEGG ortholog K26623
Symbol: pol

Functional classification
- KEGG Orthology (KO) > Not Included in Pathway or Brite > Unclassified: genetic information processing > Viral proteins
